Biotin biosynthesis in Anaeromyxobacter dehalogenans (strain ATCC BAA-258 / DSM 21875 / 2CP-1)

Class: Cofactor biosynthesis

Member: 8-amino-7-oxononanoate synthase, gene bioF (A2cp1_3602), UniProt B8J637, EC 2.3.1.47
  6-carboxyhexanoyl-[ACP] + L-alanine + H(+) = (8S)-8-amino-7-oxononanoate + holo-[ACP] + CO2 [RHEA:42288]
  Cofactors: pyridoxal 5'-phosphate
  Evidence for the pathway: by sequence model

Sub-pathway: biotin from 7,8-diaminononanoate
Step 1 of 2: ATP-dependent dethiobiotin synthetase BioD, gene bioD (A2cp1_0088), UniProt B8J7V5, EC 6.3.3.3
  (7R,8S)-7,8-diammoniononanoate + CO2 + ATP = (4R,5S)-dethiobiotin + ADP + phosphate + 3 H(+) [RHEA:15805]
  Cofactors: Mg(2+)
  Location: Cytoplasm
  Function: Catalyzes a mechanistically unusual reaction, the ATP-dependent insertion of CO2 between the N7 and N8 nitrogen atoms of 7,8-diaminopelargonic acid (DAPA, also called 7,8-diammoniononanoate) to form a ureido ring.
  Evidence for the pathway: by sequence model
Step 2 of 2: Biotin synthase, gene bioB (A2cp1_3603), UniProt B8J638, EC 2.8.1.6
  (4R,5S)-dethiobiotin + (sulfur carrier)-SH + 2 reduced [2Fe-2S]-[ferredoxin] + 2 S-adenosyl-L-methionine = (sulfur carrier)-H + biotin + 2 5'-deoxyadenosine + 2 L-methionine + 2 oxidized [2Fe-2S]-[ferredoxin] [RHEA:22060]
  Cofactors: [4Fe-4S] cluster, [2Fe-2S] cluster
  Evidence for the pathway: by sequence model
